MNXR199035: reaction in the MetaNetX namespace

Reaction: Solanine = solanidine
Not balanced or not checked.

The same reaction in each source database:
- KEGG R12849: Solanidine <=> Solanine
